Aminoacyl-tRNA biosynthesis in Lacticaseibacillus casei
Subsystem of Koduru2022 - Lactobacillus casei subsp. casei ATCC 393 (BioModels MODEL2210190001), a genome-scale metabolic model of Lacticaseibacillus casei. It holds 24 reactions and 25 genes.

- L-Alanine + ATP + tRNA(Ala) => L-Alanyl-tRNA(Ala) + AMP + H+ + Diphosphate in the cytoplasm. Alanyl-tRNA synthetase (EC 6.1.1.7), encoded by COBRAProtein95.
- L-Arginine + ATP + tRNA(Arg) => AMP + L-Arginyl-tRNA(Arg) + H+ + Diphosphate in the cytoplasm. Arginyl-tRNA synthetase (EC 6.1.1.19), encoded by COBRAProtein103.
- L-Asparagine + ATP + tRNA(Asn) => AMP + L-Asparaginyl-tRNA(Asn) + H+ + Diphosphate in the cytoplasm. Asparaginyl-tRNA synthetase (EC 6.1.1.22), encoded by COBRAProtein108.
- L-Aspartate + ATP + tRNA(Asp) => AMP + L-Aspartyl-tRNA(Asp) + H+ + Diphosphate in the cytoplasm. Aspartyl-tRNA synthetase (EC 6.1.1.12), encoded by COBRAProtein115.
- L-Aspartyl-tRNA(Asp) + ATP + L-Glutamine + H2O => ADP + L-Asparaginyl-tRNA(Asn) + L-Glutamate + Phosphate in the cytoplasm. aspartyl-tRNAAsn amidotransferase (EC 6.3.5.4), encoded by COBRAProtein301 and COBRAProtein302 and COBRAProtein300 and COBRAProtein105.
- ATP + L-Glutamine + L-Glutamyl-tRNA(Glu) + H2O <=> ADP + L-Glutaminyl-tRNA(Gln) + L-Glutamate + H+ + Phosphate in the cytoplasm. glutamyl-tRNA(Gln):L-glutamine amido-ligase (ADP-forming) (EC 6.3.5.7), encoded by COBRAProtein301 and COBRAProtein302 and COBRAProtein300.
- ATP + L-Glutamate + tRNA (Glu) => AMP + L-Glutamyl-tRNA(Glu) + H+ + Diphosphate in the cytoplasm. Glutamyl-tRNA synthetase (EC 6.1.1.17), encoded by COBRAProtein312.
- ATP + L-Glutamate + tRNA(Gln) => AMP + glutamine tRNA charged with glutamate + H+ + Diphosphate in the cytoplasm. Glutamyl tRNA(gln) synthetase (EC 6.1.1.17), encoded by COBRAProtein312.
- ATP + glutamine tRNA charged with glutamate + Ammonium => AMP + L-Glutaminyl-tRNA(Gln) + H+ + Diphosphate in the cytoplasm. Glutaminyl-tRNA synthetase (EC 6.1.1.18), encoded by COBRAProtein301 and COBRAProtein302 and COBRAProtein300.
- ATP + L-Cysteine + tRNA(Cys) => AMP + L-Cysteinyl-tRNA(Cys) + H+ + Diphosphate in the cytoplasm. Cysteinyl-tRNA synthetase (EC 6.1.1.16), encoded by COBRAProtein164.
- ATP + Glycine + tRNA(Gly) => AMP + Glycyl-tRNA(Gly) + H+ + Diphosphate in the cytoplasm. Glycyl-tRNA synthetase (EC 6.1.1.14), encoded by COBRAProtein321 and COBRAProtein322.
- ATP + L-Histidine + tRNA(His) => AMP + H+ + L-Histidyl-tRNA(His) + Diphosphate in the cytoplasm. Histidyl-tRNA synthetase (EC 6.1.1.21), encoded by COBRAProtein346.
- ATP + L-Isoleucine + tRNA(Ile) => AMP + H+ + L-Isoleucyl-tRNA(Ile) + Diphosphate in the cytoplasm. Isoleucyl-tRNA synthetase (EC 6.1.1.5), encoded by COBRAProtein359.
- ATP + L-Leucine + tRNA(Leu) => AMP + H+ + L-Leucyl-tRNA(Leu) + Diphosphate in the cytoplasm. Leucyl-tRNA synthetase (EC 6.1.1.4), encoded by COBRAProtein376.
- ATP + L-Lysine + tRNA(Lys) => AMP + H+ + L-Lysine-tRNA (Lys) + Diphosphate in the cytoplasm. Lysyl-tRNA synthetase (EC 6.1.1.6), encoded by COBRAProtein379.
- ATP + L-Methionine + tRNA(Met) => AMP + H+ + L-Methionyl-tRNA (Met) + Diphosphate in the cytoplasm. Methionyl-tRNA synthetase (EC 6.1.1.10), encoded by COBRAProtein397.
- ATP + L-Phenylalanine + tRNA(Phe) => AMP + H+ + L-Phenylalanyl-tRNA(Phe) + Diphosphate in the cytoplasm. Phenylalanyl-tRNA synthetase (EC 6.1.1.20), encoded by COBRAProtein462 and COBRAProtein461.
- ATP + L-Proline + tRNA(Pro) => AMP + H+ + Diphosphate + L-Prolyl-tRNA(Pro) in the cytoplasm. Prolyl-tRNA synthetase (EC 6.1.1.15), encoded by COBRAProtein487.
- ATP + L-Serine + tRNA(Ser) => AMP + H+ + Diphosphate + L-Seryl-tRNA(Ser) in the cytoplasm. Seryl-tRNA synthetase (EC 6.1.1.11), encoded by COBRAProtein526.
- ATP + L-Threonine + tRNA(Thr) => AMP + H+ + Diphosphate + L-Threonyl-tRNA(Thr) in the cytoplasm. Threonyl-tRNA synthetase (EC 6.1.1.3), encoded by COBRAProtein537.
- ATP + tRNA(Trp) + L-Tryptophan => AMP + H+ + Diphosphate + L-Tryptophanyl-tRNA(Trp) in the cytoplasm. Tryptophanyl-tRNA synthetase (EC 6.1.1.2), encoded by COBRAProtein545.
- ATP + tRNA(Tyr) + L-Tyrosine => AMP + H+ + Diphosphate + L-Tyrosyl-tRNA(Tyr) in the cytoplasm. Tyrosyl-tRNA synthetase (EC 6.1.1.1), encoded by COBRAProtein546.
- ATP + tRNA(Val) + L-Valine => AMP + H+ + Diphosphate + L-Valyl-tRNA(Val) in the cytoplasm. Valyl-tRNA synthetase (EC 6.1.1.9), encoded by COBRAProtein569.
- ATP + L-Serine + TRNA(SeCys) => AMP + Diphosphate + L-Seryl-tRNA(Sec) in the cytoplasm. Seryl-tRNA synthetase (selenocystein) (EC 6.1.1.11), encoded by COBRAProtein526.